Pathway figure: Ubiquitin signaling in both sub-pathways of nucleotide excision repair (NER), global genomic (GG-) and Transcription coupled NER (TC-NER), and double-strand break (DSB) repair
Paper: Regulation of DNA Repair Mechanisms: How the Chromatin Environment Regulates the DNA Damage Response. Jens Stadler, et al. Int J Mol Sci. 2017 Aug;18(8):1715. PMC5578105, Figure 1
Automatic matches of the figure's words to Homo sapiens gene names (unchecked): ATM, RNF8, MDC1, RNF168, RNF2, RBX1, CUL4B, DDB2, DDB1, CUL4A, XPC, USP7, UVSSA, NEDD4

Caption: Ubiquitin signaling in both sub-pathways of nucleotide excision repair (NER), global genomic (GG-) and Transcription coupled NER (TC-NER), and double-strand break (DSB) repair. (A) Ubiquitin signaling at DSB sites. DSBs are recognized by the MRN (MRE11–RAD50–NBS1) complex, which recruits and activates the ATM kinase through association with its NBS1 subunit. ATM phosphorylates H2AX at S139 (γH2AX), thereby generating a binding platform for MDC1 (mediator of DNA damage checkpoint protein 1). The protein Casein kinase 2 (CK2) (not shown for clarity) constitutively phosphorylates residues within MDC1’s SDT domain. Phosphorylated MDC1 is recognized by NBS1, a subunit of the aforementioned MRN complex. The MDC1-bound MRN subunit NSB1 attracts the ATM kinase, thereby promoting the spreading of γH2AX along the DNA. Phosphorylated MDC1 subsequently recruits the ubiquitin E3 ligase RNF8, which promotes K63-linked poly-ubiquitylation of histone H1 recognized by RNF168. RNF168, in concert with RNF8, ubiquitylates histones H2A and H2AX at K13 and K15 generating recruitment platforms for a range of ubiquitin-binding factors. Additionally, RNF168 can also recognize ubiquitylated forms of H2A, further supporting the efficient spreading of the DNA damage signal along the chromatin. Furthermore, the BMI1-RNF2 (shown as RNF2) module regulates the early initiation steps in the DNA damage response through association with H2AX and stimulating H2AX mono-ubiquitylation which serves as binding platform for ATM; (B) The UV-RING1B complex causes mono-ubiquitylation of histone H2A at lysine residue 119 in proximity to the DNA damage site (red star). ZRF1 is localized to the damage site both by interaction with XPC and by binding to H2A-ubiquitin via its ubiquitin binding domain. Furthermore, ZRF1 mediates remodeling of the UV RING1B E3 ligase complex by facilitating the release of the CUL4B-RING1B module and the incorporation of the CUL4A-RBX1 module. The newly-formed DDB-CUL4A E3 ligase complex (green) catalyzes the poly-ubiquitylation of XPC, which is thereby stabilized at the damage site; (C) Ubiquitin signaling events during transcription coupled-NER (TC-NER) which either lead to the formation of a pre-incision TC-NER complex (upper part), or mediate proteasomal degradation of RNA pol II (lower part). Elongating RNA polymerase II is stalled after encountering a DNA lesion (indicated as red star). The stalled polymerase serves as a recruiting signal for the Cockayne Syndrome B (CSB) protein. CSB further recruits Cockayne Syndrome WD repeat protein A (CSA) which is part of a multiprotein complex consisting of DNA damage binding protein 1 (DDB1), the scaffold protein CUL4A or CUL4B, respectively, and the E3 ligase RBX1. The removal of CSB initiated by its poly-ubiquitylation is counteracted by the action of the deubiquitinase USP7 which is recruited to stalled RNA pol II by UV-stimulated scaffold protein A (UVSSA) and catalyzes the degradation of the poly-ubiquitin chain on CSB. An alternative pathway initiates subsequent proteasomal degradation of RNA pol II in case TC-NER fails to repair the DNA lesion. The E3 ubiquitin ligase NEDD4 mediates K63 linked poly-ubiquitylation of the RNA pol II component, termed the RNA pol II subunit B1 (RPB1). Poly-ubiquitylated RPB1 is further modified by deubiquitinases and by the elongin A (ELOA)-ELOB-ELOC-CUL5-RING-box protein 2 (RBX2) E3 ligase complex (not shown), which trigger its extraction by the valosin-containing protein (VCP)/p97 ATPase complex followed by proteasomal degradation.
